MNXR137194: Elongation of fatty acids protein 1

Reaction: tetradecanoyl-CoA (MNXM1104283) + malonyl-CoA (MNXM1106093) = CO2 (MNXM13) + 3-keto-C16-CoA (MNXM6820) + CoA (MNXM727276)
Not balanced or not checked.
Compounds:
- tetradecanoyl-CoA (MNXM1104283; chebi:57385), C35H58N7O17P3S, charge -4, SMILES CCCCCCCCCCCCCC(=O)SCCNC(=O)CCNC(=O)[C@H](O)C(C)(C)COP(=O)([O-])OP(=O)([O-])OC[C@H]1O[C@@H](N2C=NC3=C2N=CN=C3N)[C@H](O)[C@@H]1OP(=O)([O-])[O-]
- malonyl-CoA (MNXM1106093; chebi:57384), C24H33N7O19P3S, charge -5, SMILES CC(C)(COP(=O)([O-])OP(=O)([O-])OC[C@H]1O[C@@H](N2C=NC3=C2N=CN=C3N)[C@H](O)[C@@H]1OP(=O)([O-])[O-])[C@@H](O)C(=O)NCCC(=O)NCCSC(=O)CC(=O)[O-]
- CO2 (MNXM13; chebi:16526), CO2, charge 0, SMILES O=C=O
- 3-keto-C16-CoA (MNXM6820; seedM:cpd16782)
- CoA (MNXM727276; chebi:57287), C21H32N7O16P3S, charge -4, SMILES CC(C)(COP(=O)([O-])OP(=O)([O-])OC[C@H]1O[C@@H](N2C=NC3=C2N=CN=C3N)[C@H](O)[C@@H]1OP(=O)([O-])[O-])[C@@H](O)C(=O)NCCC(=O)NCCS

The same reaction in each source database:
- ModelSEED rxn12901 (Elongation of fatty acids protein 1; ELO1_2): H+ + Malonyl-CoA + Myristoyl-CoA = CoA + CO2 + 3-keto-C16-CoA
